A compound

## Properties
Formula: C31H42O10
Exact mass: 574.2778
Mol weight: 574.66

## Classification
Lipids > ST  Sterol lipids > ST01 Sterols > ST0112 Cardanolides and derivatives
Phytochemical compounds > Terpenoids > Steroids > Cardanolide

This compound is Asclepin.
KEGG compound C08849
Also called: 3'-O-Acetylcalotropin

## Cross-references
CAS: 36573-63-4
PubChem: 11042
LIPIDMAPS: LMST01120051
KNApSAcK: C00003603
NIKKAJI: J55.738B
